QTRT1 (Homo sapiens): relations recorded in PhosphoSitePlus

QTRT1 has its phosphorylation controlled by CDK2 [PMID 18847512, 23186163, 25159151].